Data on one enzyme class from the literature (BRENDA) (part 3 of 5)
Reaction: an 11beta-hydroxysteroid + NAD+ = an 11-oxosteroid + NADH + H+

Ki:
- 0.000006 mM for T0504 (pH 7.4, 37°C, isozyme 11beta-HSD1, inhibition of cortisol oxidation); Mesocricetus auratus [Arampatzis 2005]
- 0.000015 mM for T0504 (pH 7.4, 37°C, isozyme 11beta-HSD1, inhibition of cortisone reduction); Homo sapiens [Arampatzis 2005]
- 0.000025 mM for T0504 (pH 7.4, 37°C, isozyme 11beta-HSD1, inhibition of 11-dehydrocorticosterone reduction); Homo sapiens [Arampatzis 2005]
- 0.000025 mM for T0504 (pH 7.4, 37°C, isozyme 11beta-HSD1, inhibition of cortisol oxidation); Cavia porcellus [Arampatzis 2005]
- 0.000028 mM for glycyrrhetinic acid (pH 7.4, 37°C, isozyme 11beta-HSD2, inhibition of cortisol oxidation); Homo sapiens [Arampatzis 2005]
- 0.00008 mM for T0504 (pH 7.4, 37°C, isozyme 11beta-HSD1, inhibition of cortisol oxidation); Canis lupus familiaris [Arampatzis 2005]
- 0.000082 mM for T0504 (pH 7.4, 37°C, isozyme 11beta-HSD1, inhibition of cortisol oxidation); Mus musculus [Arampatzis 2005]
- 0.00011 mM for carbenoxolone (pH 7.4, 37°C, isozyme 11beta-HSD1, inhibition of cortisol oxidation); Mus musculus [Arampatzis 2005]
- 0.00012 mM for glycyrrhetinic acid (pH 7.4, 37°C, isozyme 11beta-HSD1, inhibition of cortisol oxidation); Mus musculus, Canis lupus familiaris [Arampatzis 2005]
- 0.00023 mM for carbenoxolone (pH 7.4, 37°C, isozyme 11beta-HSD1, inhibition of 11-dehydrocorticosterone reduction); Homo sapiens [Arampatzis 2005]
- 0.00023 mM for carbenoxolone (pH 7.4, 37°C, isozyme 11beta-HSD1, inhibition of cortisol oxidation); Cavia porcellus [Arampatzis 2005]
- 0.00025 mM for glycyrrhetinic acid (pH 7.4, 37°C, isozyme 11beta-HSD1, inhibition of cortisol oxidation); Mesocricetus auratus [Arampatzis 2005]
- 0.00028 mM for carbenoxolone (pH 7.4, 37°C, isozyme 11beta-HSD1, inhibition of cortisol oxidation); Canis lupus familiaris [Arampatzis 2005]
- 0.00029 mM for glycyrrhetinic acid (pH 7.4, 37°C, isozyme 11beta-HSD1, inhibition of cortisone reduction); Homo sapiens [Arampatzis 2005]
- 0.0003 mM for glycyrrhetinic acid (pH 7.4, 37°C, isozyme 11beta-HSD1, inhibition of 11-dehydrocorticosterone reduction); Homo sapiens [Arampatzis 2005]
- 0.00033 mM for glycyrrhetinic acid (pH 7.4, 37°C, isozyme 11beta-HSD1, inhibition of cortisol oxidation); Cavia porcellus [Arampatzis 2005]
- 0.00034 mM for carbenoxolone (pH 7.4, 37°C, isozyme 11beta-HSD1, inhibition of cortisone reduction); Homo sapiens [Arampatzis 2005]
- 0.00035 mM for carbenoxolone (pH 7.4, 37°C, isozyme 11beta-HSD1, inhibition of cortisol oxidation); Rattus norvegicus [Arampatzis 2005]
- 0.00043 mM for T0504 (pH 7.4, 37°C, isozyme 11beta-HSD1, inhibition of cortisol oxidation); Rattus norvegicus [Arampatzis 2005]
- 0.00044 mM for glycyrrhetinic acid (pH 7.4, 37°C, isozyme 11beta-HSD1, inhibition of cortisol oxidation); Rattus norvegicus [Arampatzis 2005]
- 0.00055 mM for chenodeoxycholic acid (pH 7.4, 37°C, isozyme 11beta-HSD1, inhibition of cortisol oxidation); Rattus norvegicus [Arampatzis 2005]
- 0.00059 mM for carbenoxolone (pH 7.4, 37°C, isozyme 11beta-HSD2, inhibition of cortisol oxidation); Homo sapiens [Arampatzis 2005]
- 0.00077 mM for chenodeoxycholic acid (pH 7.4, 37°C, isozyme 11beta-HSD1, inhibition of cortisol oxidation); Canis lupus familiaris [Arampatzis 2005]
- 0.00094 mM for carbenoxolone (pH 7.4, 37°C, isozyme 11beta-HSD1, inhibition of cortisol oxidation); Mesocricetus auratus [Arampatzis 2005]
- 0.0012 mM for flavanone (pH 7.4, 37°C, isozyme 11beta-HSD1, inhibition of cortisol oxidation); Mesocricetus auratus [Arampatzis 2005]
- 0.0018 mM for progesterone (probably minimal physiological importance); Rattus norvegicus [Burton 2002]
- 0.0018 mM for T0504 (pH 7.4, 37°C, isozyme 11beta-HSD2, inhibition of cortisol oxidation); Homo sapiens [Arampatzis 2005]
- 0.002 mM for 2'-hydroxyflavanone (pH 7.4, 37°C, isozyme 11beta-HSD1, inhibition of cortisol oxidation); Mesocricetus auratus [Arampatzis 2005]
- 0.0021 mM for abietic acid (pH 7.4, 37°C, isozyme 11beta-HSD1, inhibition of cortisol oxidation); Rattus norvegicus [Arampatzis 2005]
- 0.0021 mM for chenodeoxycholic acid (pH 7.4, 37°C, isozyme 11beta-HSD1, inhibition of 11-dehydrocorticosterone reduction); Homo sapiens [Arampatzis 2005]
- 0.0021 mM for chenodeoxycholic acid (pH 7.4, 37°C, isozyme 11beta-HSD1, inhibition of cortisol oxidation); Cavia porcellus [Arampatzis 2005]
- 0.0025 mM for chenodeoxycholic acid (pH 7.4, 37°C, isozyme 11beta-HSD1, inhibition of cortisol oxidation); Mus musculus [Arampatzis 2005]
- 0.003 mM for chenodeoxycholic acid (pH 7.4, 37°C, isozyme 11beta-HSD1, inhibition of cortisone reduction); Homo sapiens [Arampatzis 2005]
- 0.0039 mM for abietic acid (pH 7.4, 37°C, isozyme 11beta-HSD1, inhibition of cortisone reduction); Homo sapiens [Arampatzis 2005]
- 0.0049 mM for 2'-hydroxyflavanone (pH 7.4, 37°C, isozyme 11beta-HSD1, inhibition of 11-dehydrocorticosterone reduction); Homo sapiens [Arampatzis 2005]
- 0.0049 mM for 2'-hydroxyflavanone (pH 7.4, 37°C, isozyme 11beta-HSD1, inhibition of cortisol oxidation); Cavia porcellus [Arampatzis 2005]
- 0.0052 mM for abietic acid (pH 7.4, 37°C, isozyme 11beta-HSD1, inhibition of cortisol oxidation); Canis lupus familiaris [Arampatzis 2005]
- 0.0061 mM for abietic acid (pH 7.4, 37°C, isozyme 11beta-HSD1, inhibition of cortisol oxidation); Mesocricetus auratus [Arampatzis 2005]
- 0.0064 mM for abietic acid (pH 7.4, 37°C, isozyme 11beta-HSD1, inhibition of cortisol oxidation); Mus musculus [Arampatzis 2005]
- 0.007 mM for abietic acid (pH 7.4, 37°C, isozyme 11beta-HSD1, inhibition of 11-dehydrocorticosterone reduction); Homo sapiens [Arampatzis 2005]
- 0.007 mM for abietic acid (pH 7.4, 37°C, isozyme 11beta-HSD1, inhibition of cortisol oxidation); Cavia porcellus [Arampatzis 2005]
- 0.0097 mM for 2'-hydroxyflavanone (pH 7.4, 37°C, isozyme 11beta-HSD1, inhibition of cortisol oxidation); Canis lupus familiaris [Arampatzis 2005]
- 0.011 mM for abietic acid (pH 7.4, 37°C, isozyme 11beta-HSD2, inhibition of cortisol oxidation); Homo sapiens [Arampatzis 2005]
- 0.015 mM for flavanone (pH 7.4, 37°C, isozyme 11beta-HSD1, inhibition of cortisone reduction); Homo sapiens [Arampatzis 2005]
- 0.017 mM for 2'-hydroxyflavanone (pH 7.4, 37°C, isozyme 11beta-HSD1, inhibition of cortisone reduction); Homo sapiens [Arampatzis 2005]
- 0.019 mM for 2'-hydroxyflavanone (pH 7.4, 37°C, isozyme 11beta-HSD1, inhibition of cortisol oxidation); Mus musculus [Arampatzis 2005]
- 0.02 mM for chenodeoxycholic acid (pH 7.4, 37°C, isozyme 11beta-HSD2, inhibition of cortisol oxidation); Homo sapiens [Arampatzis 2005]
- 0.031 mM for flavanone (pH 7.4, 37°C, isozyme 11beta-HSD1, inhibition of 11-dehydrocorticosterone reduction); Homo sapiens [Arampatzis 2005]
- 0.031 mM for flavanone (pH 7.4, 37°C, isozyme 11beta-HSD1, inhibition of cortisol oxidation); Cavia porcellus [Arampatzis 2005]
- 0.034 mM for flavanone (pH 7.4, 37°C, isozyme 11beta-HSD1, inhibition of cortisol oxidation); Mus musculus [Arampatzis 2005]
- 0.035 mM for chenodeoxycholic acid (pH 7.4, 37°C, isozyme 11beta-HSD1, inhibition of cortisol oxidation); Mesocricetus auratus [Arampatzis 2005]
- 0.035 mM for flavanone (pH 7.4, 37°C, isozyme 11beta-HSD1, inhibition of cortisol oxidation); Canis lupus familiaris [Arampatzis 2005]
- 0.05 mM for 2'-hydroxyflavanone (pH 7.4, 37°C, isozyme 11beta-HSD1, inhibition of cortisol oxidation); Rattus norvegicus [Arampatzis 2005]
- 0.054 mM for flavanone (pH 7.4, 37°C, isozyme 11beta-HSD1, inhibition of cortisol oxidation); Rattus norvegicus [Arampatzis 2005]
- 0.2 mM for 2'-hydroxyflavanone (above, pH 7.4, 37°C, isozyme 11beta-HSD2, inhibition of cortisol oxidation); Homo sapiens [Arampatzis 2005]
- 0.2 mM for flavanone (above, pH 7.4, 37°C, isozyme 11beta-HSD2, inhibition of cortisol oxidation); Homo sapiens [Arampatzis 2005]

IC50:
- 0.00000071 mM for glycyrrhizinic acid (pH not specified in the publication, temperature not specified in the publication); Homo sapiens [Zhang 2010]
- 0.00000071 mM for glycyrrhizininc acid (pH not specified in the publication, temperature not specified in the publication); Homo sapiens [Xu 2009]
- 0.0000024 mM for glycyrrhetinic acid (cell-based assay, pH not specified in the publication, temperature not specified in the publication); Homo sapiens [Kim 2010]
- 0.0000029 mM for (3beta)-30-[hydroxy(methyl)amino]-11,30-dioxoolean-12-en-3-yl acetate (pH 7.4, 37°C); Homo sapiens [Kratschmar 2011]
- 0.0000029 mM for (3beta,18beta,20beta)-3-acetoxy-N-methyl-N-hydroxy-11-oxoolean-12-en-29-amide (pH not specified in the publication, 37°C); Homo sapiens [Stanetty 2010]
- 0.0000049 mM for (3alpha,18beta,20beta)-3-methoxyamino-11-oxo-olean-12-en-29-oic acid (pH not specified in the publication, 37°C); Homo sapiens [Stanetty 2010]
- 0.0000051 mM for 11beta,21-dihydroxypregn-4-en-3,20-dione (pH and temperature not specified in the publication); Homo sapiens [Ferrari 1996]
- 0.0000069 mM for (3S,4aR,6aR,6bS,8aS,11S,12aR,14aR,14bS)-4,4,6a,6b,8a,11,14b-heptamethyl-11-[(methylsulfonyl)amino]-14-oxo-1,2,3,4,4a,5,6,6a,6b,7,8,8a,9,10,11,12,12a,14,14a,14b-icosahydropicen-3-yl acetate (pH 7.4, 37°C); Homo sapiens [Kratschmar 2011]
- 0.0000145 mM for (3beta,18beta,20beta)-3-methoxyamino-11-oxo-olean-12-en-29-oic acid (pH not specified in the publication, 37°C); Homo sapiens [Stanetty 2010]
- 0.00002 mM for carbenoxolone (pH and temperature not specified in the publication); Homo sapiens [Chen 2009]
- 0.000048 mM for perfluorooctane sulfonate (pH 7.2, 37°C); Homo sapiens [Zhao 2011]
- 0.00005 mM for 11beta-hydroxyprogesterone (pH 8.4, 37°C); Ovis aries [Latif 2005]
- 0.00005 mM for 4-pregnen-11beta-ol-3,20-dione (IC50: 0.00005 mM); Ovis aries aries [Latif 1997]
- 0.00005 mM for carbenoxolone (pH and temperature not specified in the publication); Rattus norvegicus [Chen 2009]
- 0.000061 mM for 11beta,17,21-trihydroxy-pregn-4-ene-3,20-dione (i.e. cortisol, pH and temperature not specified in the publication); Homo sapiens [Ferrari 1996]
- 0.0000611 mM for (3beta,18beta,20beta)-3-acetoxy-N-hydroxy-11-oxo-olean-12-en-29-amide (pH not specified in the publication, 37°C); Homo sapiens [Stanetty 2010]
- 0.000097 mM for 3beta-hydroxy-11-oxo-18beta-olean-12-en-30-oic-acid (pH and temperature not specified in the publication); Homo sapiens [Blum  1995]
- 0.0001 mM for 4-pregnen-11alpha-ol-3,20-dione (IC50: 0.0001 mM); Ovis aries aries [Latif 1997]
- 0.0001 mM for 5-pregnen-3beta,11beta-diol-20-one (IC50: 0.0001 mM); Ovis aries aries [Latif 1997]
- 0.00012 mM for 11beta-hydroxy-allopregnanolone (pH 8.4, 37°C); Ovis aries [Latif 2005]
- 0.00012 mM for 5alpha-pregnan-3alpha,11beta-diol-20-one (IC50: 0.00012 mM); Ovis aries aries [Latif 1997]
- 0.000122 mM for (3beta)-N,3-dihydroxy-11-oxoolean-12-en-30-amide (pH not specified in the publication, 37°C); Homo sapiens [Stanetty 2010]
- 0.00015 mM for 5alpha-dihydrocorticosterone (pH 8.4, 37°C); Ovis aries [Latif 2005]
- 0.00015 mM for 5alpha-pregnan-11beta,21-diol-3,20-dione (IC50: 0.00015 mM); Ovis aries aries [Latif 1997]
- 0.000257 mM for 18beta-glycyrrhetinic acid (37°C, pH not specified in the publication); Homo sapiens [Classen-Houben 2009]
- 0.000257 mM for glycyrrhetinic acid (pH not specified in the publication, 37°C); Homo sapiens [Stanetty 2010]
- 0.00026 mM for 3alpha,5alpha-tetrahydrocorticosterone (pH 8.4, 37°C); Ovis aries [Latif 2005]
- 0.00026 mM for 5alpha-pregnan-3alpha,11beta,21-triol-20-one (IC50: 0.00026 mM); Ovis aries aries [Latif 1997]
- 0.000268 mM for (3E)-3-(methoxyimino)-11-oxoolean-12-en-30-oic acid (pH not specified in the publication, 37°C); Homo sapiens [Stanetty 2010]
- 0.000293 mM for perfluorooctane sulfonate (pH 7.2, 37°C); Rattus norvegicus [Zhao 2011]
- 0.000329 mM for 3,11-dioxoolean-12-en-30-oic acid (pH not specified in the publication, 37°C); Homo sapiens [Stanetty 2010]
- 0.00035 mM for 11beta-hydroxytestosterone (pH 8.4, 37°C); Ovis aries [Latif 2005]
- 0.00035 mM for 4-pregnen-11,17-diol-3,20-dione (IC50: 0.00035 mM); Ovis aries aries [Latif 1997]
- 0.00035 mM for 5alpha-pregnan-11alpha-ol-3,20-dione (IC50: 0.00035 mM); Ovis aries aries [Latif 1997]
- 0.0004 mM for 11-oxo-progesterone (pH 8.4, 37°C); Ovis aries [Latif 2005]
- 0.0004 mM for 4-pregnen-3,11,20-trione (IC50: 0.0004 mM); Ovis aries aries [Latif 1997]
- 0.000458 mM for (3beta,18beta,20beta)-3-(acetylamino)-11-oxo-olean-12-en-29-oic acid (pH not specified in the publication, 37°C); Homo sapiens [Stanetty 2010]
- 0.00047 mM for 11-dehydrocortisterone (pH 8.4, 37°C); Ovis aries [Latif 2005]
- 0.0005 mM for 3alpha,5alpha-tetrahydroaldosterone (pH 8.4, 37°C); Ovis aries [Latif 2005]
- 0.00061 mM for (+)-gossypol (pH and temperature not specified in the publication); Rattus norvegicus [Chen 2009]
- 0.00075 mM for (3beta)-3-(acetyloxy)-11-oxoolean-12-en-30-oic acid (pH not specified in the publication, 37°C); Homo sapiens [Stanetty 2010]
- 0.0008 mM for 3alpha,5alpha-tetrahydro-dehydrocortisterone (pH 8.4, 37°C); Ovis aries [Latif 2005]
- 0.0008 mM for 5alpha-pregnan-3alpha,21-diol-11,20-dione (IC50: 0.0008 mM); Ovis aries aries [Latif 1997]
- 0.00088 mM for (+/-)-gossypol (pH and temperature not specified in the publication); Rattus norvegicus [Chen 2009]
- 0.001 mM for 11-deoxycorticosterone (IC50: 0.001 mM); Ovis aries aries [Latif 1997]
- 0.001 mM for 4-pregnen-21-ol-3,20-dione (IC50: 0.001 mM); Ovis aries aries [Latif 1997]
- 0.00105 mM for (+)-gossypol (pH and temperature not specified in the publication); Homo sapiens [Chen 2009]
- 0.00105 mM for (+/-)-gossypol (pH and temperature not specified in the publication); Homo sapiens [Chen 2009]
- 0.0011 mM for 4-pregnen-3,20-dione (IC50: 0.0011 mM); Ovis aries aries [Latif 1997]
- 0.00133 mM for (-)-gossypol (pH and temperature not specified in the publication); Rattus norvegicus [Chen 2009]
- 0.00135 mM for 11-oxo-testosterone (pH 8.4, 37°C); Ovis aries [Latif 2005]
- 0.0015 mM for 11-oxo-allopregnanolone (pH 8.4, 37°C); Ovis aries [Latif 2005]
- 0.0019 mM for (-)-gossypol (pH and temperature not specified in the publication); Homo sapiens [Chen 2009]
- 0.00213 mM for (3beta,18beta,20beta)-3-hydroxy-N-methoxy-11-oxo-olean-12-en-29-amide (pH not specified in the publication, 37°C); Homo sapiens [Stanetty 2010]
- 0.0024 mM for 5alpha-Pregnan-3alpha,21-diol-20-one (IC50: 0.0024 mM); Ovis aries aries [Latif 1997]
- 0.0031 mM for 5alpha-pregnan-11beta,17alpha,21-triol-3,20-dione (IC50: 0.0031 mM); Ovis aries aries [Latif 1997]
- 0.0033 mM for Triphenyltin (inhibition of kidney isozyme 11beta-HSD2, pH 7.4, 37°C); Homo sapiens [Ohshima 2005]
- 0.0045 mM for 11beta-hydroxyandrostanediol (pH 8.4, 37°C); Ovis aries [Latif 2005]
- 0.0055 mM for 5alpha-pregnan-3alpha,17alpha,21-triol-11,20-dione (IC50: 0.0055 mM); Ovis aries aries [Latif 1997]
- 0.007 mM for 4-pregnen-20alpha-ol-3-one (IC50: 0.007 mM); Ovis aries aries [Latif 1997]
- 0.0078 mM for 11beta-hydroxyandrostenedione (pH 8.4, 37°C); Ovis aries [Latif 2005]
- 0.008 mM for 11-oxo-3beta,5alpha-tetrathydrotestosterone (pH 8.4, 37°C); Ovis aries [Latif 2005]
- 0.008 mM for 3alpha,5alpha-tetrahydrocortisol (pH 8.4, 37°C); Ovis aries [Latif 2005]
- 0.008 mM for 4-pregnen-20beta-ol-3-one (IC50: 0.008 mM); Ovis aries aries [Latif 1997]
- 0.008 mM for 5alpha-pregnan-3alpha,11beta,17alpha,21-tetrol-20-one (IC50: 0.008 mM); Ovis aries aries [Latif 1997]
- 0.008 mM for 5alpha-pregnan-3alpha-ol-20-one (IC50: 0.008 mM); Ovis aries aries [Latif 1997]
- 0.0089 mM for 4-t-octylphenol (inhibition of kidney isozyme 11beta-HSD2, pH 7.4, 37°C); Homo sapiens [Ohshima 2005]
- 0.0089 mM for dexamethasone (pH and temperature not specified in the publication); Homo sapiens [Ferrari 1996]
- 0.01 mM for sterenin A (value above, pH not specified in the publication, 26°C); Homo sapiens [Ito-Kobayashi 2008]
- 0.01 mM for sterenin B (value above, pH not specified in the publication, 26°C); Homo sapiens [Ito-Kobayashi 2008]
- 0.01 mM for sterenin C (value above, pH not specified in the publication, 26°C); Homo sapiens [Ito-Kobayashi 2008]
- 0.01 mM for sterenin D (value above, pH not specified in the publication, 26°C); Homo sapiens [Ito-Kobayashi 2008]
- 0.01369 mM for di-n-butyl phthalate; Rattus norvegicus [Zhao 2010]
- 0.0165 mM for tributyltin (inhibition of kidney isozyme 11beta-HSD2, pH 7.4, 37°C); Homo sapiens [Ohshima 2005]
- 0.0168 mM for mono-(2-ethylhexyl) phthalate (11beta-HSD2 from LbetaT2 cell microsomes, in PBS (pH 7.4), at 37°C); Mus musculus [Hong 2009]
- 0.0203 mM for 4-nonylphenol (inhibition of kidney isozyme 11beta-HSD2, pH 7.4, 37°C); Homo sapiens [Ohshima 2005]
- 0.0235 mM for 4-n-octylphenol (inhibition of kidney isozyme 11beta-HSD2, pH 7.4, 37°C); Homo sapiens [Ohshima 2005]
- 0.03264 mM for dicyclohexyl phthalate; Rattus norvegicus [Zhao 2010]
- 0.0465 mM for dicyclohexyl phthalate (inhibition of kidney isozyme 11beta-HSD2, pH 7.4, 37°C); Homo sapiens [Ohshima 2005]
- 0.047 mM for 4-pregnen-17alpha-ol-3,20-dione (IC50: 0.047 mM); Ovis aries aries [Latif 1997]
- 0.059 mM for Furosemide (IC50: 0.059 mM, competitive); Cavia porcellus [Zhang 1994]
- 0.08559 mM for dipropyl phthalate; Rattus norvegicus [Zhao 2010]
- 0.1108 mM for mono (2-ethylhexyl) phthalate; Homo sapiens [Zhao 2010]
- 0.1218 mM for mono (2-ethylhexyl) phthalate; Rattus norvegicus [Zhao 2010]
- 0.254 mM for 3beta-hydroxy-11-oxo-18beta-olean-12-en-30-oic-acid (IC50: 0.254 mM); Cavia porcellus [Zhang 1994]
- 0.3279 mM for mono-(2-ethylhexyl) phthalate (11beta-HSD2 from kidney microsomes, in PBS (pH 7.4), at 37°C); Mus musculus [Hong 2009]
- 0.336 mM for naringenin (IC50: 0.336 mM); Cavia porcellus [Zhang 1994]
- 0.452 mM for Ethacrynic acid (IC50: 0.452 mM); Cavia porcellus [Zhang 1994]
- 0.513 mM for chenodeoxycholic acid (IC50: 0.513 mM); Cavia porcellus [Zhang 1994]
- 1.358 mM for Phenylbutazone (IC50: 1.358 mM); Cavia porcellus [Zhang 1994]
- 1.395 mM for sistosterol (IC50: 1.395 mM); Cavia porcellus [Zhang 1994]
- 1.968 mM for stigmasterol (IC50: 1.968 mM); Cavia porcellus [Zhang 1994]
- 2.373 mM for naringin (IC50: 2.373 mM); Cavia porcellus [Zhang 1994]
- 3.529 mM for cholic acid (IC50: 3.529 mM); Cavia porcellus [Zhang 1994]
- 5.6 mM for 3-[(3-cholamidopropyl)dimethylammonio]-1-propanesulfonate (pH and temperature not specified in the publication); Homo sapiens [Blum  1995]
- for (1S,2R,3S,5R,6R)-4-methylidene-1-([(1S,4aS,8aS)-2,5,5,8a-tetramethyl-1,4,4a,5,6,7,8,8a-octahydronaphthalen-1-yl]methyl)-7-oxabicyclo[4.1.0]heptane-2,3,5-triol (IC50 = 0.0254 mg/ml, pH not specified in the publication, temperature not specified in the publication); Homo sapiens [Zhang 2010]
- for (1S,2R,5R,6R)-4-(hydroxymethyl)-1-([(1S,4aR,6S,8aR)-6-hydroxy-2,5,5,8a-tetramethyl-1,4,4a,5,6,7,8,8a-octahydronaphthalen-1-yl]methyl)-7-oxabicyclo[4.1.0]hept-3-ene-2,5-diol (IC50 above 0.1 mg/ml, pH not specified in the publication, temperature not specified in the publication); Homo sapiens [Zhang 2010]
- for (1S,2R,5R,6R)-4-(hydroxymethyl)-1-([(1S,4aS,8aS)-2,5,5,8a-tetramethyl-1,4,4a,5,6,7,8,8a-octahydronaphthalen-1-yl]methyl)-7-oxabicyclo[4.1.0]hept-3-ene-2,5-diol (IC50 = 0.0015 mg/ml, pH not specified in the publication, temperature not specified in the publication); Homo sapiens [Zhang 2010]
- for (2E,4S)-4-hydroxy-5-[(1S,5S,6S)-6-(hydroxymethyl)-2-methylidenebicyclo[3.1.1]hept-6-yl]-2-methylpent-2-enoic acid (IC50 = 0.0106 mg/ml, pH not specified in the publication, temperature not specified in the publication); Homo sapiens [Zhang 2010]
- for (2S)-5-(acetyloxy)-2-hydroxypentyl acetate (IC50 = 0.177 mg/ml, pH not specified in the publication, temperature not specified in the publication); Homo sapiens [Zhang 2009]
- for (3alpha,18beta,20beta)-11-oxo-3-trifluoromethylsulfonylaminoolean-12-en-29-oic acid (50% residual activity at 0,0002 mM, pH not specified in the publication, 37°C); Homo sapiens [Stanetty 2010]
- for (3alpha,18beta,20beta)-3-(acetylamino)-11-oxo-olean-12-en-29-oicacid (4% residual activity at 0,001 mM, pH not specified in the publication, 37°C); Homo sapiens [Stanetty 2010]
- for (3alpha,18beta,20beta)-3-methylsulfonylamino-11-oxo-olean-12-en-29-oic acid (4% residual activity at 0,0002 mM, pH not specified in the publication, 37°C); Homo sapiens [Stanetty 2010]
- for (3beta)-3-hydroxy-11-oxoolean-12-en-30-amide (13% residual activity at 0,001 mM, pH not specified in the publication, 37°C); Homo sapiens [Stanetty 2010]
- for (3beta,18beta,20beta)-11-oxo-3-succinylamino-olean-12-en-29-oic acid (13% residual activity at 0,001 mM, pH not specified in the publication, 37°C); Homo sapiens [Stanetty 2010]
- for (3beta,18beta,20beta)-11-oxo-3-trifluoromethylsulfonylaminoolean-12-en-29-oic acid (22% residual activity at 0,0002 mM, pH not specified in the publication, 37°C); Homo sapiens [Stanetty 2010]
- for (3beta,18beta,20beta)-3,N-dihydroxy-N-methyl-11-oxo-olean-12-en-29-amide (7% residual activity at 0,0002 mM, pH not specified in the publication, 37°C); Homo sapiens [Stanetty 2010]
- for (3beta,18beta,20beta)-3-(2-carboxy-ethylsulfonylamino)-11-oxoolean-12-en-29-oic acid (40% residual activity at 0,001 mM, pH not specified in the publication, 37°C); Homo sapiens [Stanetty 2010]
- for (3beta,18beta,20beta)-3-(2-methoxycarbonyl-ethylsulfonylamino)-11-oxo-olean-12-en-29-oic acid (3% residual activity at 0,001 mM, pH not specified in the publication, 37°C); Homo sapiens [Stanetty 2010]
- for (3beta,18beta,20beta)-3-acetoxy-N-methoxy-11-oxo-olean-12-en-29-amide (36% residual activity at 0,001 mM, pH not specified in the publication, 37°C); Homo sapiens [Stanetty 2010]
- for (3beta,18beta,20beta)-3-acetylamino-N-hydroxy-N-methyl-11-oxoolean-12-en-29-amide (4% residual activity at 0,0002 mM, pH not specified in the publication, 37°C); Homo sapiens [Stanetty 2010]
- for (3beta,18beta,20beta)-3-amino-11-oxoolean-12-en-29-oic acid, diphenylmethyl ester (42% residual activity at 0,001 mM, pH not specified in the publication, 37°C); Homo sapiens [Stanetty 2010]
- for (3beta,18beta,20beta)-3-methylsulfonylamino-11-oxo-olean-12-en-29-oic acid (4% residual activity at 0,0002 mM, pH not specified in the publication, 37°C); Homo sapiens [Stanetty 2010]
- for (3beta,18beta,20beta)-N-hydroxy-N-methyl-11-oxo-3-[(trifluoromethylsulfonyl)amino]-olean-12-en-29-amide (44% residual activity at 0,0002 mM, pH not specified in the publication, 37°C); Homo sapiens [Stanetty 2010]
- for (3beta,18beta,20beta)-N-hydroxy-N-methyl-3-methoxyamino-11-oxo-olean-12-en-29-amide (30% residual activity at 0,0002 mM, pH not specified in the publication, 37°C); Homo sapiens [Stanetty 2010]
- for (4aS,5R,8aR)-5,6-bis(hydroxymethyl)-1,1,4a-trimethyl-1,2,3,4,4a,5,8,8a-octahydronaphthalen-2-ol (IC50 = 0.177 mg/ml, pH not specified in the publication, temperature not specified in the publication); Homo sapiens [Xu 2009]
- for (4aS,5R,8aR)-5,6-bis(hydroxymethyl)-1,1,4a-trimethyl-1,2,3,4,4a,5,8,8a-octahydronaphthalen-2-ol (IC50 = 0.2505 mg/ml, pH not specified in the publication, temperature not specified in the publication); Mus musculus [Xu 2009]
- for (4aS,5S,8aR)-5-(hydroxymethyl)-1,1,4a,6-tetramethyl-1,2,3,4,4a,5,8,8a-octahydronaphthalen-2-ol (IC50 = 0.22 mg/ml, pH not specified in the publication, temperature not specified in the publication); Homo sapiens [Xu 2009]
- for (4aS,5S,8aR)-5-(hydroxymethyl)-1,1,4a,6-tetramethyl-1,2,3,4,4a,5,8,8a-octahydronaphthalen-2-ol (IC50 = 0.3303 mg/ml, pH not specified in the publication, temperature not specified in the publication); Mus musculus [Xu 2009]
- for (4aS,5S,8aR)-5-(hydroxymethyl)-1,1,4a,6-tetramethyl-3,4,4a,5,8,8a-hexahydronaphthalen-2(1H)-one (IC50 = 0.2 mg/ml, pH not specified in the publication, temperature not specified in the publication); Homo sapiens [Xu 2009]
- for (4aS,5S,8aR)-5-(hydroxymethyl)-1,1,4a,6-tetramethyl-3,4,4a,5,8,8a-hexahydronaphthalen-2(1H)-one (IC50 = 0.5002 mg/ml, pH not specified in the publication, temperature not specified in the publication); Mus musculus [Xu 2009]
- for 2-oxopentane-1,5-diyl diacetate (IC50 = 0.0051 mg/ml, pH not specified in the publication, temperature not specified in the publication); Homo sapiens [Zhang 2009]
- for 2-oxopentane-1,5-diyl diacetate (IC50 = 0.0323 mg/ml, pH not specified in the publication, temperature not specified in the publication); Mus musculus [Zhang 2009]
- for 5-hydroxy-4-oxopentyl acetate (IC50 = 0.0389 mg/ml, pH not specified in the publication, temperature not specified in the publication); Homo sapiens [Zhang 2009]
- for 5-hydroxy-4-oxopentyl acetate (IC50 = 0.1291 mg/ml, pH not specified in the publication, temperature not specified in the publication); Mus musculus [Zhang 2009]
- for BVT-14225 (isozyme 11beta-HSD1 IC50: 52 nM, 1000fold less potent against isozyme 11beta-HSD2); Homo sapiens [Xiang 2005]
- for carbenoxolone (2% residual activity at 0,001 mM, pH not specified in the publication, 37°C); Homo sapiens [Stanetty 2010]

KM:
- 0.0000044 mM for NAD+ (reduction of corticosterone, pH and temperature not specified in the publication); Homo sapiens [Blum  1995]
- 0.0000051 mM for 11beta,21-dihydroxypregn-4-en-3,20-dione; Homo sapiens [Albiston 1994]
- 0.0000102 mM for NAD+ (kidney homogenate, pH and temperature not specified in the publication); Homo sapiens [Gong 2008a]
- 0.000012 mM for 11beta,21-dihydroxypregn-4-en-3,20-dione; Oryctolagus cuniculus [Naray-Fejes-Toth 1993]
- 0.000014 mM for 11beta,21-dihydroxypregn-4-en-3,20-dione (isoform 11beta-HSD2); Ovis aries aries [Latif 1997]
- 0.000047 mM for 11beta,17,21-trihydroxy-pregn-4-ene-3,20-dione (i.e. cortisol); Homo sapiens [Albiston 1994]
- 0.000047 mM for corticosterone (37°C, in non-pregnant myometrium); Rattus norvegicus [Burton 2002]
- 0.00006 mM for corticosterone (37°C, after day 23 of pregnancy); Rattus norvegicus [Burton 2002]
- 0.000075 mM for corticosterone (37°C, after day 10 of pregnancy); Rattus norvegicus [Burton 2002]
- 0.000084 mM for 11beta,21-dihydroxypregn-4-en-3,20-dione (temperature not specified in the publication, pH 5.5-6); Homo sapiens [Lakshim 1993]
- 0.00013 mM for corticosterone (pH 8.0, 28°C, isozyme 11beta-HSD2, R period); Rhinella arenarum [Denari 2005]
- 0.00014 mM for corticosterone (pH 8.0, 28°C, isozyme 11beta-HSD2, PR period); Rhinella arenarum [Denari 2005]
- 0.000154 mM for cortisol (enzyme from testis, cosubstrate NAD+, 37°C, pH not specified in the publication); Sus scrofa [Sharp 2007]
- 0.0002 mM for cortisol (pH 7.4, 37°C); Felis catus [Schipper 2004]
- 0.000208 mM for cortisol (enzyme from bulbourethral gland, cosubstrate NAD+, 37°C, pH not specified in the publication); Sus scrofa [Sharp 2007]
- 0.000226 mM for cortisol (enzyme from caput epididymidis, cosubstrate NAD+, 37°C, pH not specified in the publication); Sus scrofa [Sharp 2007]
- 0.00028 mM for corticosterone (pH 8.0, 28°C, isozyme 11beta-HSD2, P period); Rhinella arenarum [Denari 2005]
- 0.00038 mM for 11-Dehydrocorticosterone (pH 7.4, 37°C, recombinant isozyme 11beta-HSD1); Mus musculus [Arampatzis 2005]
- 0.00038 mM for cortisol (type 2 enzyme, 34°C, pH 7.4); Sus scrofa [Honda 2008]
- 0.00042 mM for 11-Dehydrocorticosterone (pH 7.4, 37°C, recombinant isozyme 11beta-HSD1); Homo sapiens [Arampatzis 2005]
- 0.00043 mM for 11-Dehydrocorticosterone (pH 7.4, 37°C, recombinant isozyme 11beta-HSD1); Cavia porcellus [Arampatzis 2005]
- 0.00045 mM for 11-Dehydrocorticosterone (pH 7.4, 37°C, recombinant isozyme 11beta-HSD1); Mesocricetus auratus [Arampatzis 2005]
- 0.00052 mM for cortisone (pH 7.4, 37°C, recombinant isozyme 11beta-HSD1); Mus musculus, Homo sapiens [Arampatzis 2005]
- 0.00057 mM for 11-Dehydrocorticosterone (pH 7.4, 37°C, recombinant isozyme 11beta-HSD1); Canis lupus familiaris [Arampatzis 2005]
- 0.00057 mM for cortisone (pH 7.4, 37°C, recombinant isozyme 11beta-HSD1); Mesocricetus auratus [Arampatzis 2005]
- 0.00064 mM for cortisone (pH 7.4, 37°C, recombinant isozyme 11beta-HSD1); Cavia porcellus [Arampatzis 2005]
- 0.00085 mM for 11-Dehydrocorticosterone (pH 7.4, 37°C, recombinant isozyme 11beta-HSD1); Rattus norvegicus [Arampatzis 2005]
- 0.00089 mM for 17,21-dihydroxy-pregn-4-ene-3,11,20-trione (i.e. cortisone, temperature not specified in the publication, pH 5.5-6); Homo sapiens [Lakshim 1993]
- 0.00108 mM for 11beta,21-dihydroxypregn-4-en-3,20-dione (temperature not specified in the publication, pH 9); Rattus norvegicus [Hundertmark 1993]
- 0.00136 mM for cortisol (type 1 enzyme, 34°C, pH 7.4); Sus scrofa [Honda 2008]
- 0.00136 mM for cortisone (pH 7.4, 37°C, recombinant isozyme 11beta-HSD1); Rattus norvegicus [Arampatzis 2005]
- 0.0014 mM for 11beta,17,21-trihydroxy-pregn-4-ene-3,20-dione (i.e. cortisol, temperature not specified in the publication, pH 5.5-6); Homo sapiens [Lakshim 1993]
- 0.00157 mM for cortisone (pH 7.4, 37°C, recombinant isozyme 11beta-HSD1); Canis lupus familiaris [Arampatzis 2005]
- 0.0022 mM for 21-hydroxy-pregn-4-en-3,11,20-trione (temperature not specified in the publication, pH 5.5-6); Homo sapiens [Lakshim 1993]
- 0.008 mM for 11beta,17,21-trihydroxy-pregn-4-ene-3,20-dione (i.e. cortisol); Cavia porcellus [Zhang 1994]
- 0.091 mM for NAD+ (temperature not specified in the publication, pH 9); Rattus norvegicus [Hundertmark 1993]

Enzyme: EC 1.1.1.B40: 11beta-hydroxysteroid dehydrogenase (NAD+).

References:
[Latif 1997] Latif, S.A.; Sheff, M.F.; Ribeiro, C.E.; Morris, D.J. Selective inhibition of sheep kidney 11beta-hydroxysteroid dehydrogenase isoform 2 activity by 5alpha-reduced (but not 5beta) derivates of adrenocorticosteroids (1997), Steroids, 62, 230-237.
[Ferrari 1996] Ferrari, P.; Smith, R.E.; Funder, J.W.; Krozowski, Z.S. Substrate and inhibitor specificity of the clones human 11beta-hydroxysteroid dehydrogenase type 2 isoform (1996), Am. J. Physiol., 270, E900-904.
[Blum  1995] Blum , S.; Buhler, H. Characterization of human placental 11beta-hydroxysteroid dehydrogenase, a key enzyme of cortocosteroid metabolism (1995), Cell. Physiol. Biochem., 5, 167-175.
[Albiston 1994] Albiston, A.L.; Obeyesekere, V.R.; Smith, R.E.; Krozowski, Z.S. Cloning and tissue distribution of the human 11beta-hydroxysteroid dehydrogenase type 2 enzyme (1994), Mol. Cell. Endocrinol., 105, R11-R17.
[Zhang 1994] Zhang, Y.D.; Lorenzo, B.; Reidenberg, M.M. Inhibition of 11beta-hydroxysteroid dehydrogenase obtained from guinea pig kidney by furosemide, naringenin and some other compounds (1994), J. Steroid Biochem. Mol. Biol., 49, 81-85.
[Lakshim 1993] Lakshim, V.; Nath, N.; Muneyyirci-Delale, O. Characterization of 11beta-hydroxysteroid dehydrogenase of human placenta: Evidence for the existence of two species of 11beta-hydroxysteroid dehydrogenases (1993), J. Steroid Biochem. Mol. Biol., 45, 391-397.
[Naray-Fejes-Toth 1993] Naray-Fejes-Toth, A.; Rusvai, E.; Denault, D.L.; Germain, D.L.St.; Fejes-Toth, G. Expression and characterization of a new species of 11beta-hydroxysteroid dehydrogenase in Xenopus oocytes (1993), Am. J. Physiol., 265, F896-900.
[Hundertmark 1993] Hundertmark, S.; Ragosch, V.; Schein, B.; Buhler, H.; Fromm, M.; Lorenz, U.; Weitzel, H.K. 11-beta-Hydroxysteroid dehydrogenase of rat lung: Enzyme kinetic, oxidase-reductase ration, electrolyte and trace element dependence (1993), Enzyme Protein, 47, 83-91.
[Schipper 2004] Schipper, L.; Spee, B.; Rothuizen, J.; Woutersen-van Nijnanten, F.; Fink-Gremmels, J. Characterisation of 11beta-hydroxysteroid dehydrogenases in feline kidney and liver (2004), Biochim. Biophys. Acta, 1688, 68-77.
[Burton 2002] Burton, P.J.; Waddell, B.J. Myometrial expression of 11beta-hydroxysteroid dehydrogenase type 2 in rat pregnancy (2002), J. Endocrinol., 172, 519-526.
[Denari 2005] Denari, D.; Ceballos, N.R. Seasonal changes in the activity of 11 beta-hydroxysteroid dehydrogenase in toad testes (2005), Ann. N. Y. Acad. Sci., 1040, 297-300.
[Xiang 2005] Xiang, J.; Ipek, M.; Suri, V.; Massefski, W.; Pan, N.; Ge, Y.; Tam, M.; Xing, Y.; Tobin, J.F.; Xu, X.; Tam, S. Synthesis and biological evaluation of sulfonamidooxazoles and beta-keto sulfones: selective inhibitors of 11beta-hydroxysteroid dehydrogenase type I (2005), Bioorg. Med. Chem. Lett., 15, 2865-2869.
[Ohshima 2005] Ohshima, M.; Ohno, S.; Nakajin, S. Inhibitory effects of some possible endocrine-disrupting chemicals on the isozymes of human 11beta-hydroxysteroid dehydrogenase and expression of their mRNA in gonads and adrenal glands (2005), Environ. Sci., 12, 219-230.
[Arampatzis 2005] Arampatzis, S.; Kadereit, B.; Schuster, D.; Balazs, Z.; Schweizer, R.A.; Frey, F.J.; Langer, T.; Odermatt, A. Comparative enzymology of 11beta-hydroxysteroid dehydrogenase type 1 from six species (2005), J. Mol. Endocrinol., 35, 89-101.
[Latif 2005] Latif, S.A.; Pardo, H.A.; Hardy, M.P.; Morris, D.J. Endogenous selective inhibitors of 11beta-hydroxysteroid dehydrogenase isoforms 1 and 2 of adrenal origin (2005), Mol. Cell. Endocrinol., 243, 43-50.
[Ito-Kobayashi 2008] Ito-Kobayashi, M.; Aoyagi, A.; Tanaka, I.; Muramatsu, Y.; Umetani, M.; Takatsu, T. Sterenin A, B, C and D, novel 11beta-hydroxysteroid dehydrogenase type 1 inhibitors from Stereum sp. SANK 21205 (2008), J. Antibiot., 61, 128-135.
[Gong 2008a] Gong, R.; Morris, D.J.; Brem, A.S. Human renal 11beta-hydroxysteroid dehydrogenase 1 functions and co-localizes with COX-2 (2008), Life Sci., 82, 631-637.
[Honda 2008] Honda, Y.; Ohno, S.; Nakajin, S. Leydig cells from neonatal pig testis abundantly express 11beta-hydroxysteroid dehydrogenase (11beta-HSD) type 2 and effectively inactivate cortisol to cortisone (2008), J. Steroid Biochem. Mol. Biol., 108, 91-101.
[Sharp 2007] Sharp, V.; Thurston, L.M.; Fowkes, R.C.; Michael, A.E. 11Beta-hydroxysteroid dehydrogenase enzymes in the testis and male reproductive tract of the boar (Sus scrofa domestica) indicate local roles for glucocorticoids in male reproductive physiology (2007), Reproduction, 134, 473-482.
[Hong 2009] Hong, D.; Li, X.W.; Lian, Q.Q.; Lamba, P.; Bernard, D.J.; Hardy, D.O.; Chen, H.X.; Ge, R.S. Mono-(2-ethylhexyl) phthalate (MEHP) regulates glucocorticoid metabolism through 11beta-hydroxysteroid dehydrogenase 2 in murine gonadotrope cells (2009), Biochem. Biophys. Res. Commun., 389, 305-309.
[Zhao 2010] Zhao, B.; Chu, Y.; Huang, Y.; Hardy, D.O.; Lin, S.; Ge, R.S. Structure-dependent inhibition of human and rat 11beta-hydroxysteroid dehydrogenase 2 activities by phthalates (2010), Chem. Biol. Interact., 183, 79-84.
[Chen 2009] Chen, B.B.; Lin, H.; Hu, G.X.; Su, Y.; Zhou, H.Y.; Lian, Q.Q.; Cai, H.; Hardy, D.O.; Gu, D.Y.; Ge, R.S. The (+)- and (-)-gossypols potently inhibit human and rat 11beta-hydroxysteroid dehydrogenase type 2 (2009), J. Steroid Biochem. Mol. Biol., 113, 177-181.
[Classen-Houben 2009] Classen-Houben, D.; Schuster, D.; Da Cunha, T.; Odermatt, A.; Wolber, G.; Jordis, U.; Kueenburg, B. Selective inhibition of 11beta-hydroxysteroid dehydrogenase 1 by 18alpha-glycyrrhetinic acid but not 18beta-glycyrrhetinic acid (2009), J. Steroid Biochem. Mol. Biol., 113, 248-252.
[Stanetty 2010] Stanetty, C.; Czollner, L.; Koller, I.; Shah, P.; Gaware, R.; Cunha, T.D.; Odermatt, A.; Jordis, U.; Kosma, P.; Classen-Houben, D. Synthesis of novel 3-amino and 29-hydroxamic acid derivatives of glycyrrhetinic acid as selective 11beta-hydroxysteroid dehydrogenase 2 inhibitors (2010), Bioorg. Med. Chem., 18, 7522-7541.
[Kim 2010] Kim, C.H.; Cho, Y.S. Selection and optimization of MCF-7 cell line for screening selective inhibitors of 11beta-hydroxysteroid dehydrogenase 2 (2010), Cell Biochem. Funct., 28, 440-447.
[Xu 2009] Xu, D.; Sheng, Y.; Zhou, Z.Y.; Liu, R.; Leng, Y.; Liu, J.K. Sesquiterpenes from cultures of the basidiomycete Clitocybe conglobata and their 11 beta-hydroxysteroid dehydrogenase inhibitory activity (2009), Chem. Pharm. Bull., 57, 433-435.
[Zhang 2009] Zhang, L.; Shen, Y.; Zhu, H.J.; Wang, F.; Leng, Y.; Liu, J.K. Pentanol derivatives from basidiomycete Catathelasma imperiale and their 11beta-hydroxysteroid dehydrogenases inhibitory activity (2009), J. Antibiot., 62, 239-242.
[Zhang 2010] Zhang, L.; Shen, Y.; Wang, F.; Leng, Y.; Liu, J.K. Rare merosesquiterpenoids from basidiomycete Craterellus odoratus and their inhibition of 11beta-hydroxysteroid dehydrogenases (2010), Phytochemistry, 71, 100-103.
[Kratschmar 2011] Kratschmar, D.V.; Vuorinen, A.; Da Cunha, T.; Wolber, G.; Classen-Houben, D.; Doblhoff, O.; Schuster, D.; Odermatt, A. Characterization of activity and binding mode of glycyrrhetinic acid derivatives inhibiting 11beta-hydroxysteroid dehydrogenase type 2 (2011), J. Steroid Biochem. Mol. Biol., 125, 129-142.
[Zhao 2011] Zhao, B.; Lian, Q.; Chu, Y.; Hardy, D.O.; Li, X.K.; Ge, R.S. The inhibition of human and rat 11beta-hydroxysteroid dehydrogenase 2 by perfluoroalkylated substances (2011), J. Steroid Biochem. Mol. Biol., 125, 143-147.